A drug group

## Class
Neuropsychiatric agent
DG01564  Opioid receptor agonist

This drug group is kappa-Opioid receptor agonist.
KEGG drug group DG01562

## Members
D06405  Nalfurafine hydrochloride (JAN/USAN)  <JP>
Difelikefalin
D11111  Difelikefalin (USAN/INN)
D10890  Difelikefalin acetate (JAN)  <JP/US>
Eptazocine
D07904  Eptazocine (INN)
D01879  Eptazocine hydrobromide (JAN)
D04649  Ketazocine (USAN/INN)
D05299  Oxilorphan (USAN/INN)
D05646  Proxorphan tartrate (USAN)
D05907  Spiradoline mesylate (USAN)
D06395  Enadoline hydrochloride (USAN)
